Classes of drugs that modulate the cGMP-PKG pathway within the cardiomyocyte
Is enhancing cGMP-PKG signalling a promising therapeutic target for heart failure with preserved ejection fraction?. Á. Kovács, et al. Neth Heart J. 2016 Apr;24(4):268-274. PMC4796050, F1

Classes of drugs that modulate the cGMP-PKG pathway within the cardiomyocyte. Cyclic guanosine monophosphate (cGMP) is produced either via cytosolic soluble guanylate cyclase (sGC), which is activated by nitric oxide (NO) or by the transmembrane particulate guanylate cyclase (pGC), which is activated by the natriuretic peptides (ANP, BNP). Class of NO and nitroxyl donors is displayed by No. 1. sGC stimulators (No. 2) target only non-oxidised sGC (Fe2+); vice versa sGC activators (No. 3) target oxidised sGC (Fe3+) by reactive oxygen species (ROS). Inhibitors of neprilysin (NEP) responsible for ANP and BNP breakdown are indicated by No. 4. Phosphodiesterase 5 (PDE5) operates the breakdown of cGMP produced by sGC, while PDE9 is responsible for the breakdown of cGMP produced by pGC (No. 5). 5’GMP guanosine 5’-monophosphate, Ang-II angiotensin II, Ca 2+ calcium, ECM extracellular matrix, ET-1 endothelin-1, GTP guanosine triphosphate, HFpEF heart failure with preserved ejection fraction, IC intracellular, LTCC L-type calcium channel, P phosphate group, PLB phospholamban, PKG protein kinase G, SERCA2a sarco/endoplasmic reticulum Ca2+-ATPase, SR sarco/endoplasmic reticulum, RyR2 ryanodine receptor 2, TGF β transforming growth factor β.
